# DNA-directed RNA polymerase subunit beta'
KEGG ortholog K03046
Symbol: rpoC
EC: 2.7.7.6

[Pathways]
- RNA polymerase (map03020)

[Functional classification]
- KEGG Orthology (KO) > Brite Hierarchies > Protein families: genetic information processing > Transcription machinery
- KEGG Orthology (KO) > Brite Hierarchies > Protein families: genetic information processing > DNA repair and recombination proteins
- Enzymes > 2. Transferases > 2.7  Transferring phosphorus-containing groups > 2.7.7  Nucleotidyltransferases > 2.7.7.6  DNA-directed RNA polymerase
- Transcription machinery > Prokaryotic type > Bacterial type > RNA polymerase > Core subunits
- DNA repair and recombination proteins > Prokaryotic type > SSBR (single strand breaks repair) > NER (nucleotide excision repair) > TCR (transcription coupled repair) factors > DNA-directed RNA polymerase complex (RNAP)
- RNA polymerases [br01611.html] > RNA polymerases in prokaryotes and eukaryotes

[Genes in model organisms]
- Arabidopsis thaliana (thale cress): rpoC2, rpoC1
- Escherichia coli K-12 MG1655: rpoC
- Bacillus subtilis subsp. subtilis 168: rpoC
- Oryza sativa japonica (Japanese rice): rpoC1, rpoC2
- Mycobacterium tuberculosis H37Rv: rpoC
- Pseudomonas aeruginosa PAO1: rpoC
- Synechocystis sp. PCC 6803: rpoC2, rpoC1

[Cross-references]
- COG: COG0086
- GO: 0003899

[References]
- Igarashi K and Ishihama A. Bipartite functional map of the E. coli RNA polymerase alpha subunit: involvement of the C-terminal region in transcription activation by cAMP-CRP. Cell 65:1015-22 (1991) PMID:1646077
- Dey A et al. Role of an RNA polymerase interacting protein, MsRbpA, from Mycobacterium smegmatis in phenotypic tolerance to rifampicin. Microbiology 156:873-83 (2010) doi:10.1099/mic.0.033670-0
- Hu Y et al. Mycobacterium tuberculosis RbpA protein is a new type of transcriptional activator that stabilizes the sigma A-containing RNA polymerase holoenzyme. Nucleic Acids Res 40:6547-57 (2012) doi:10.1093/nar/gks346
